Relations of Homo sapiens DGAT2L6 in Comparative Toxicogenomics Database, through Pathway Commons

DGAT2L6 is affected by Resveratrol [PMID 23557933]; benzo[a]pyrene [PMID 27901495]; valproic acid [PMID 29154799].